Lipids in Pseudomonas aeruginosa PAO1
Subsystem of Published model iMO1056, a genome-scale metabolic model of Pseudomonas aeruginosa PAO1. It holds 1 reaction and 1 gene.
The model file names no subsystems; reactions are grouped by the subsystem or pathway that their identifiers have in BiGG, VMH, KEGG or MetaCyc, so a group may be only a fragment of its pathway.

- 2 2-Methylbutanoyl-CoA + O2 → 2 trans-2-Methylbut-2-enoyl-CoA + 2 H2O in the cytosol. acyl-CoA dehydrogenase (2-methylbutnoyl-CoA) (EC 1.3.99.2), encoded by PA5020.